Ins1: innate immunity interactions
Curated in InnateDB. Organism: Mus musculus.

- Ins1 interacts with Alx3 (physical association; Ins1 dna). chromatin immunoprecipitation assay, epithelial cell of pancreas, pancreatic cancer cell line, PMID 16825292